# Cyp1b1 (Cytochrome P450 1B1, Q64678), Rattus norvegicus

Lipid metabolism enzyme curated in SwissLipids (SLP:000001591). Curated reactions: 4.

- (5Z,8Z,11Z,14Z)-eicosatetraenoate + O2 + reduced-[NADPH--hemoprotein reductase] => H2O + oxidized-[NADPH--hemoprotein reductase] + H+ + (11S,12R)-epoxy-(5Z,8Z,14Z)-eicosatrienoate [RHEA:49877]
- (5Z,8Z,11Z,14Z)-eicosatetraenoate + O2 + reduced-[NADPH--hemoprotein reductase] => oxidized-[NADPH--hemoprotein reductase] + (11R,12S)-epoxy-(5Z,8Z,14Z)-eicosatrienoate + H2O + H+ [RHEA:49881]
- reduced-[NADPH--hemoprotein reductase] + O2 + (5Z,8Z,11Z,14Z)-eicosatetraenoate => H+ + H2O + oxidized-[NADPH--hemoprotein reductase] + (8R,9S)-epoxy-(5Z,11Z,14Z)-eicosatrienoate [RHEA:49885]
- (5Z,8Z,11Z,14Z)-eicosatetraenoate + reduced-[NADPH--hemoprotein reductase] + O2 => (14S,15R)-epoxy-(5Z,8Z,11Z)-eicosatrienoate + oxidized-[NADPH--hemoprotein reductase] + H+ + H2O [RHEA:49857]